Jarid2 (MGI:MGI:104813)
GO-CAM causal activity model. Organism: Mus musculus.

Annotated activities:
- Jarid2 has DNA binding [direct assay: PMID 12890668]
- Jarid2 acts causally upstream of or within negative regulation of transcription by RNA polymerase II (occurs in heart; occurs in cardiac muscle cell; input Ccnd1) [genetic interaction: PMID 15870077]
- Jarid2 acts causally upstream of or within thymus development [mutant phenotype: PMID 9376320]
- Jarid2 acts causally upstream of or within random inactivation of X chromosome [mutant phenotype: PMID 27892467]
- Jarid2 acts causally upstream of or within negative regulation of transcription by RNA polymerase II (occurs in cardiac muscle cell; occurs in heart; input Ccnd2) [genetic interaction: PMID 15870077]
- Jarid2 acts causally upstream of or within negative regulation of DNA-templated transcription [direct assay: PMID 12890668]
- Jarid2 acts causally upstream of or within protein localization to pericentric heterochromatin [mutant phenotype: PMID 27892467]
- Jarid2 acts causally upstream of or within regulation of cell population proliferation [mutant phenotype: PMID 11301191]
- Jarid2 acts causally upstream of or within negative regulation of cell population proliferation [mutant phenotype: PMID 15870077]
- Jarid2 acts causally upstream of or within liver development [mutant phenotype: PMID 9376320]
- Jarid2 acts causally upstream of or within cellular response to leukemia inhibitory factor [expression pattern: PMID 20439489]
- Jarid2 acts causally upstream of or within spleen development [mutant phenotype: PMID 9376320]
- Jarid2 has protein binding; input Rb1 [physical interaction: PMID 15870077]
- Jarid2 has ubiquitin binding [mutant phenotype: PMID 27892467]
- Jarid2 has ubiquitin-modified histone reader activity [mutant phenotype: PMID 27892467]
Other statements:
- Jarid2 (located in nucleus) [direct assay: PMID 12890668]
- Jarid2 (part of ESC/E(Z) complex (part of testis)) [direct assay: PMID 31451685]